Pathway figure: Biosynthetic pathway of benzyl furanone (1) and pyrones (2 and 3)
Paper: Benzyl Furanones and Pyrones from the Marine-Derived Fungus Aspergillus terreus Induced by Chemical Epigenetic Modification. Jing-Shuai Wu, et al. Molecules. 2020 Sep;25(17):3927. PMC7503933, F7

Caption: The biosynthetic pathway of benzyl furanone (1) and pyrones (2 and 3).
